Organism: Homo sapiens
Source: DisGeNet, disease

Members (11):
1. CALCA, EDNRA, ESR1, FHL5, HTR2A, LRP1, PRDM16, SUGCT, TGFBR2, TNF, TRPM8

Category: Migraine Disorders